Pathway: glycerophospholipid metabolism
Organism: Thermosynechococcus vestitus (strain NIES-2133 / IAM M-273 / BP-1)

Class: Membrane lipid metabolism

Member: Glycerol-3-phosphate dehydrogenase [NAD(P)+], gene gpsA (tll2111), UniProt Q8DH49, EC 1.1.1.94
  dihydroxyacetone phosphate + NADH + H(+) => sn-glycerol 3-phosphate + NAD(+) [RHEA:11092]
  dihydroxyacetone phosphate + NADPH + H(+) => sn-glycerol 3-phosphate + NADP(+) [RHEA:11096]
  Location: Cytoplasm
  Evidence for the pathway: by sequence model
